Calvin cycle in Picosynechococcus sp. (strain ATCC 27264 / PCC 7002 / PR-6) (Agmenellum quadruplicatum)

Class: Carbohydrate biosynthesis

Member: D-fructose 1,6-bisphosphatase class 2/sedoheptulose 1,7-bisphosphatase, gene SYNPCC7002_A1301, UniProt B1XLK5, EC 3.1.3.11, 3.1.3.37
  beta-D-fructose 1,6-bisphosphate + H2O = beta-D-fructose 6-phosphate + phosphate [RHEA:11064]
  D-sedoheptulose 1,7-bisphosphate + H2O = D-sedoheptulose 7-phosphate + phosphate [RHEA:17461]
  Cofactors: Mn(2+)
Member: Fructose-1,6-bisphosphatase class 1, gene fbp (SYNPCC7002_A0329), UniProt B1XNG1, EC 3.1.3.11
  beta-D-fructose 1,6-bisphosphate + H2O = beta-D-fructose 6-phosphate + phosphate [RHEA:11064]
  Cofactors: Mg(2+)
  Location: Cytoplasm
  Evidence for the pathway: by sequence model
